MNXR155753: Galactolipid acylhydrolase (DGDG)(20:5(5Z,8Z,11Z,14Z,17Z)/16:2(9Z,12Z))

Reaction: Digalactosyl-diacylglycerol(20:5(5Z,8Z,11Z,14Z,17Z)/16:2(9Z,12Z)) (MNXM1092846) + 2 H2O (WATER) = 3-(6-O-alpha-D-galactosyl-beta-D-Galactosyl)-sn-glycerol (MNXM1092851) + (9Z,12Z)-hexadecadienoate (MNXM1093129) + (5Z,8Z,11Z,14Z,17Z)-eicosapentaenoate (MNXM727959)
Not balanced or not checked.
Compounds:
- Digalactosyl-diacylglycerol(20:5(5Z,8Z,11Z,14Z,17Z)/16:2(9Z,12Z)) (MNXM1092846; biggM:dgdg205n3162n4)
- H2O (WATER; mnx:WATER), H2O, charge 0, SMILES [H]O[H]
- 3-(6-O-alpha-D-galactosyl-beta-D-Galactosyl)-sn-glycerol (MNXM1092851; biggM:dggl)
- (9Z,12Z)-hexadecadienoate (MNXM1093129; biggM:hd912ea)
- (5Z,8Z,11Z,14Z,17Z)-eicosapentaenoate (MNXM727959; chebi:58562), C20H29O2, charge -1, SMILES CC/C=C\C/C=C\C/C=C\C/C=C\C/C=C\CCCC(=O)[O-]

The same reaction in each source database:
- BiGG DGDGH_EPA_HDDE_h (Galactolipid acylhydrolase (DGDG)(20:5(5Z,8Z,11Z,14Z,17Z)/16:2(9Z,12Z))): 2 H+ + Timnodonic acid C20:5, n-3 + (9Z,12Z)-hexadecadienoate + 3-(6-O-alpha-D-galactosyl-beta-D-Galactosyl)-sn-glycerol = 2 H2O H2O + Digalactosyl-diacylglycerol(20:5(5Z,8Z,11Z,14Z,17Z)/16:2(9Z,12Z))
